Demethylation of PPAR promotor leading to vascular disrupting effects
Adverse outcome pathway 510, AOP-Wiki

Abstract:
BACKGROUND: CVDs are the main cause of morbidity and mortality worldwide. Vascular network is an important channel of chemical’s ADME process and an important target of toxic effect. However, evidence inference information on the AOPs frameworks for the vascular toxic mechanisms remains limited. We collect toxicological information in literature from the following aspects: (1) In the screening of model organisms, aquatic organisms were mainly selected in vivo, supplemented by chicken embryos and mice, while cell lines were mainly selected in vitro. (2) The study focused on vascular toxicology, which are all closely related to human health hazards. (3) Molecular events and apical endpoint (MIEs, KEs, and AOs) contained changes in cellular function, pathways, transcription and expression, or organ status. In this hypothetical AOP network, the postulated molecular initiating event (MIE) may be invoked by effects on the inhibition of Nrf2. Downstream key events (KE) include Activation of PPAR, Oxidative stress, Abnormal expression of NO, Activation of MMP-2 MMP-9, Activation of angiopoietin like protein 4, Activation of Angiogenic cytokines, Vascular endothelial dysfunction. KE relationships (KERs) leading to Angiogenesis dysfunction. The severity of adverse outcomes (vascular disrupting effects) would ultimately vary by anatomical region, organ system, and physiological state when an MIE is invoked. In addition, it was considered that the results obtained in this investigation may potentially guide future vascular toxicological studies and enhance risk assessment.

Events in order:
1. Molecular initiating event: peroxisome proliferator activated receptor promoter demethylation [molecular level]
2. Key event: Activation of PPAR [cellular level]
3. Key event: Increase, Oxidative Stress [molecular level]
4. Key event: Activation of MMP-2 MMP-9 [cellular level]
5. Key event: Activation of angiopoietin like protein 4 [cellular level]
6. Key event: Activation of Angiogenic cytokines [cellular level]
7. Key event: Abnormal expression of NO [cellular level]
8. Key event: increased，Vascular endothelial dysfunction [tissue level]
9. Key event: Angiogenesis dysfunction [organ level]
10. Adverse outcome: Increase, Vascular disrupting effects [individual level]

Causal links:
- peroxisome proliferator activated receptor promoter demethylation -> Activation of PPAR (adjacent, evidence high, quantitative understanding high)
- Activation of PPAR -> Increase, Oxidative Stress (adjacent, evidence high, quantitative understanding high)
- Activation of PPAR -> Activation of MMP-2 MMP-9 (adjacent, evidence high, quantitative understanding high)
- Activation of PPAR -> Activation of angiopoietin like protein 4 (adjacent, evidence high, quantitative understanding high)
- Activation of PPAR -> Activation of Angiogenic cytokines (adjacent, evidence high, quantitative understanding high)
- Increase, Oxidative Stress -> Abnormal expression of NO (adjacent, evidence high, quantitative understanding high)
- Activation of MMP-2 MMP-9 -> increased，Vascular endothelial dysfunction (adjacent, evidence moderate, quantitative understanding moderate)
- Activation of angiopoietin like protein 4 -> increased，Vascular endothelial dysfunction (adjacent, evidence high, quantitative understanding high)
- Activation of Angiogenic cytokines -> increased，Vascular endothelial dysfunction (adjacent, evidence high, quantitative understanding high)
- Abnormal expression of NO -> increased，Vascular endothelial dysfunction (adjacent, evidence high, quantitative understanding high)
- increased，Vascular endothelial dysfunction -> Angiogenesis dysfunction (adjacent, evidence high, quantitative understanding high)
- Angiogenesis dysfunction -> Increase, Vascular disrupting effects (adjacent, evidence high, quantitative understanding high)

Taxa (evidence): human (high), mouse (high), zebrafish (high)
Life stages: All life stages (high)
Sex: Mixed (high)

Background:
This AOP focuses on the vascular disrupting effect. The demethylation of PPAR promotor plays an important role in the vasculogenesis and angiogenesis. The postulated AOP may be invoked by effects on the demethylation of PPAR promotor. Downstream key events (KE) include Activation of PPAR, Oxidative stress, Abnormal expression of NO, Activation of MMP-2 MMP-9, Activation of angiopoietin like protein 4, Activation of Angiogenic cytokines, Vascular endothelial dysfunction. KE relationships (KERs) lead to Angiogenesis dysfunction. The severity of adverse outcomes (vascular disrupting effects) would ultimately vary by anatomical region, organ system, and physiological state when an MIE is invoked. Furthermore, to better elucidate the AOP of vascular disrupting effect better, the established AOPs are included.

Evidence for chemical initiation (peroxisome proliferator activated receptor promoter demethylation):
1.1 Binding and activation of receptor
PPARγ ligands thiazolidinediones (Rosiglitazone, Pioglitazone, Troglitazone) (Lehmann et al. 1995), (Forman et al. 1995), (Willson et al. 2000).
Phthalates
MEHP (CAS 4376-20-9) directly binds to PPARγ (Lapinskas et al. 2005), (ToxCastTM Data)in vitro and in silico (Feige et al. 2007), (Rotman et al. 2008), (Kaya et al. 2006) and activates this receptor in transactivation assays (Maloney & Waxman 1999), (Hurst & Waxman 2003b), (Venkata et al. 2006), (ToxCastTM Data). In summary, there is experimental in vitro evidence for binding and transcriptional activation of PPARγ. DEHP (CAS 117-81-7) was not found to bind and activate PPARγ (Lapinskas et al. 2005), (Maloney & Waxman 1999). However recent studies show activation of PPARγ by DEHP(ToxCastTM Data), (Pereira-Fernandes et al. 2013). DEHP was also found to increase the levels of PPARγ in vitro (Lin et al. 2011). Notably, PPARγ is responsive to DEHP in vitro and is translocated to the nucleus (in primary Sertoli cells) (Dufour et al. 2003), (Bhattacharya et al. 2005).
Parabens
Butylparaben was not found to bind to the PPARγ (ToxCastTM Data), but activated the human PPARγ (ToxCastTM Data), (Pereira-Fernandes et al. 2013) and mPPARγ in reporter gene assay (Taxvig et al., 2012).
Phenols
Bisphenol A was not found to bind to the PPARγ (ToxCastTM Data), but activated the human PPARγ (ToxCastTM Data), (Pereira-Fernandes et al. 2013) but not mouse PPARγ (Taxvig et al., 2012) in reporter gene assay. BPA was also reported to increase PPARγ (mRNA) in ovarian granulosa cell line and human luteinized granulosa cells (Kwintkiewicz, Nishi, Yanase, & Giudice, 2010).
Organotin
Tributyltin (TBT) activates all three heterodimers of PPAR with RXR, primarily through its interaction with RXR (le Maire et al. 2009).
1.2 Activation of target genes
MEHP activation of endogenous PPARγ target genes was evidenced by the stimulation of PPARγ-dependent adipogenesis in the 3T3-L1 cell differentiation model (Hurst & Waxman, 2003).

Overall assessment:
The biological plausibility of KERs is strong due to the available mechanistic evidence present in studies from a wide variety of taxa. The postulated molecular initiating event (MIE) for this AOP may be invoked by effects on the inhibition of Nrf2, and the key events (KEs) including Activation of PPAR, Oxidative stress, Abnormal expression of NO, Activation of MMP-2 MMP-9, Activation of angiopoietin like protein 4, Activation of Angiogenic cytokines, Vascular endothelial dysfunction. KE relationships (KERs) lead to Angiogenesis dysfunction, which is consistent with established biological understanding. Support for the essentiality of the key events can be obtained from a wide diversity of taxonomic groups, with lab rats, mice, cell lines, and zebrafish. Some studies provided evidence such as antagonism, knock-outs, or knock-ins to probe the necessity of MIE and KE. Furthermore, the AOP can be anticipated based on broader chemical-specific knowledge. However, more studies are needed to explore dose concordance, incidence concordance, and temporal concordance.

Domain of applicability:
- Life Stage Applicability
The AOPs are not life stage specific
- Taxonomic Applicability
Term | Scientific Term | Evidence | Links
Human | Homo sapiens | High | https://www.ncbi.nlm.nih.gov/Taxonomy/Browser/wwwtax.cgi?mode=Info&id=9606
Mouse | Mus musculus | High | https://www.ncbi.nlm.nih.gov/Taxonomy/Browser/wwwtax.cgi?mode=Info&id=10090
Zebrafish | Danio rerio | High | https://www.ncbi.nlm.nih.gov/Taxonomy/Browser/wwwtax.cgi?mode=Info&id=7955
- Sex Applicability
Mixed

Essentiality of the key events:
The biological plausibility of KERs is strong due to the available mechanistic evidence present in studies from a wide variety of taxa. The demethylation of PPAR promotor causes oxidative stress and a variety of cellular responses. The essentiality of KERs is strong due to many evidence from different controlled experimental designs with controls. Exposure to a various of chemical stressors has induced oxidative stress from PPAR activation. Support for the essentiality of the key events can be obtained from a wide diversity of taxonomic groups, with lab rats, mice, cell lines, and zebrafish. The empirical support of KERs is largely found in toxicological studies derived from reference chemicals with dose-response and temporal concordance assessed. Furthermore, weight of evidence for the MIE and AO are strong, the intermediate KEs have in some cases strong evidence but in other cases, weaker evidence, due to the lack of quantitative information.

Weight of evidence:
The QWOE approach is an analytical method that utilizes causality criteria to assess the evidence-supported postulated AOP[4]. Firstly, the hypothesis of action was presented and the quantitative evaluation of evidence ranging from no evidence (0) to strong for each category (3, strong and −3, strong counter) utilizing the evolved MIEs, KEs, and KERs. Subsequently, a ranked importance-based numerical weight was assigned to Bradford Hill causal considerations, and the composite score and confidence score for MIEs, KEs, and entire AOP were evaluated.
| | | | | | | | |
| Assigned weight | Qualitative rating | | | | | | |
| | MIE | KE1 | KE2 | KE3 | KE4 | KE5 | KE6 | KE7
Biological plausibility | Some in vivo and in vitro evidence suggest that the chemicals can cause the vascular toxicity
Essentiality empirical support | 0.4 | 1 | 1 | 1 | 1 | 1 | 1 | 1 | 1
Dose and incidence concordance | 0.2 | 3 | 3 | 3 | 3 | 2 | 2 | 2 | 3
Empirical support temporal concordance | 0.2 | 3 | 3 | 3 | 3 | 2 | 2 | 2 | 3
Consistency across test systems | 0.1 | 3 | 3 | 3 | 3 | 2 | 2 | 2 | 3
Analogy mutiple studies support KE and KER | 0.1 | 3 | 3 | 3 | 3 | 3 | 3 | 3 | 3
Score | 1 | 2.2 | 2.2 | 2.2 | 2.2 | 1.7 | 1.7 | 1.7 | 2.2
AOP Score | 0.670833 | | | | | | | |
| | | | | | | | |

Known modulating factors:
Modulating Factor (MF) | Influence or Outcome | KER(s) involved
| |

Quantitative considerations:
Optional field to provide quantitative weight of evidence descriptors.

References:
[1] BALLATORI N, KRANCE S M, NOTENBOOM S, et al. Glutathione dysregulation and the etiology and progression of human diseases [J]. Biological chemistry, 2009, 390(3): 191-214.
[2] CHEN C A, WANG T Y, VARADHARAJ S, et al. S-glutathionylation uncouples eNOS and regulates its cellular and vascular function [J]. Nature, 2010, 468(7327): 1115-8.
[3] GIUSTARINI D, DALLE-DONNE I, MILZANI A, et al. Analysis of GSH and GSSG after derivatization with N-ethylmaleimide [J]. Nature protocols, 2013, 8(9): 1660-9.
[4] DUMITRESCU C, BIONDI R, XIA Y, et al. Myocardial ischemia results in tetrahydrobiopterin (BH4) oxidation with impaired endothelial function ameliorated by BH4 [J]. Proceedings of the National Academy of Sciences of the United States of America, 2007, 104(38): 15081-6.
[5] ZHANG J M, AN J. Cytokines, inflammation, and pain [J]. International anesthesiology clinics, 2007, 45(2): 27-37.
[6] BRAUNERSREUTHER V, VIVIANI G L, MACH F, et al. Role of cytokines and chemokines in non-alcoholic fatty liver disease [J]. World journal of gastroenterology, 2012, 18(8): 727-35.
[7] CULLEN S P, HENRY C M, KEARNEY C J, et al. Fas/CD95-induced chemokines can serve as "find-me" signals for apoptotic cells [J]. Molecular cell, 2013, 49(6): 1034-48.
[8] LI J, QUAN X, LEI S, et al. PFOS Inhibited Normal Functional Development of Placenta Cells via PPARγ Signaling [J]. Biomedicines, 2021, 9(6).
[9] WEI Y, GONG J, XU Z, et al. Nrf2 in ischemic neurons promotes retinal vascular regeneration through regulation of semaphorin 6A [J]. Proceedings of the National Academy of Sciences of the United States of America, 2015, 112(50): E6927-36.
[10] ZHONG X, YU Y, WANG C, et al. Hippocampal proteomic analysis reveals the disturbance of synaptogenesis and neurotransmission induced by developmental exposure to organophosphate flame retardant triphenyl phosphate [J]. J Hazard Mater, 2021, 404(Pt B): 124111.
[11] ZHONG X, WU J, KE W, et al. Neonatal exposure to organophosphorus flame retardant TDCPP elicits neurotoxicity in mouse hippocampus via microglia-mediated inflammation in vivo and in vitro [J]. Archives of toxicology, 2020, 94(2): 541-52.
[12] WANG Y, QIN Z H. Molecular and cellular mechanisms of excitotoxic neuronal death [J]. Apoptosis : an international journal on programmed cell death, 2010, 15(11): 1382-402.
[13] ZHANG Y, ZHAO H J, XIA X R, et al. Hypoxia-induced and HIF1α-VEGF-mediated tight junction dysfunction in choriocarcinoma cells: Implications for preeclampsia [J]. Clinica chimica acta; international journal of clinical chemistry, 2019, 489: 203-11.
[14] LI S J, SHANG T, LI S Y, et al. [Effects of peroxisome proliferator-activated receptor gamma and its ligands on cytotrophoblast invasion in first trimester of pregnancy and mechanism thereof] [J]. Zhonghua yi xue za zhi, 2007, 87(3): 174-8.
[15] SOLIMAN E, BEHAIRY S F, EL-MARAGHY N N, et al. PPAR-γ agonist, pioglitazone, reduced oxidative and endoplasmic reticulum stress associated with L-NAME-induced hypertension in rats [J]. Life sciences, 2019, 239: 117047.
[16] ZHANG B, HAO Z, ZHOU W, et al. Formononetin protects against ox-LDL-induced endothelial dysfunction by activating PPAR-γ signaling based on network pharmacology and experimental validation [J]. Bioengineered, 2021, 12(1): 4887-98.
[17] VAN DEN DUNGEN M W, MURK A J, KOK D E, et al. Persistent organic pollutants alter DNA methylation during human adipocyte differentiation [J]. Toxicology in vitro : an international journal published in association with BIBRA, 2017, 40: 79-87.
[18] LYU G, GUAN Y, ZHANG C, et al. TGF-β signaling alters H4K20me3 status via miR-29 and contributes to cellular senescence and cardiac aging [J]. Nature communications, 2018, 9(1): 2560.
[19] COSTANTINO S, PANENI F, MITCHELL K, et al. Hyperglycaemia-induced epigenetic changes drive persistent cardiac dysfunction via the adaptor p66(Shc) [J]. International journal of cardiology, 2018, 268: 179-86.
[20] VARSHAVSKY J R, ROBINSON J F, ZHOU Y, et al. Organophosphate Flame Retardants, Highly Fluorinated Chemicals, and Biomarkers of Placental Development and Disease During Mid-Gestation [J]. Toxicological sciences : an official journal of the Society of Toxicology, 2021, 181(2): 215-28.
[21] MEI Y, THOMPSON M D, COHEN R A, et al. Endoplasmic Reticulum Stress and Related Pathological Processes [J]. Journal of pharmacological & biomedical analysis, 2013, 1(2): 1000107.
[22] ZHAO Y, ZHAO H, XU H, et al. Perfluorooctane sulfonate exposure induces preeclampsia-like syndromes by damaging trophoblast mitochondria in pregnant mice [J]. Ecotoxicology and environmental safety, 2022, 247: 114256.
[23] DU Y, CAI Z, ZHOU G, et al. Perfluorooctanoic acid exposure increases both proliferation and apoptosis of human placental trophoblast cells mediated by ER stress-induced ROS or UPR pathways [J]. Ecotoxicology and environmental safety, 2022, 236: 113508.
[24] CUI J, WANG P, YAN S, et al. Perfluorooctane Sulfonate Induces Dysfunction of Human Umbilical Vein Endothelial Cells via Ferroptosis Pathway [J]. Toxics, 2022, 10(9).
[25] BLAKE B E, RICKARD B P, FENTON S E. A High-Throughput Toxicity Screen of 42 Per- and Polyfluoroalkyl Substances (PFAS) and Functional Assessment of Migration and Gene Expression in Human Placental Trophoblast Cells [J]. Frontiers in toxicology, 2022, 4: 881347.
[26] BONATO M, CORRà F, BELLIO M, et al. Pfas environmental pollution and antioxidant responses: An overview of the impact on human field [J]. International Journal of Environmental Research and Public Health, 2020, 17(21): 1-45.
[27] SONKAR R, KAY M K, CHOUDHURY M. PFOS Modulates Interactive Epigenetic Regulation in First-Trimester Human Trophoblast Cell Line HTR-8/SV(neo) [J]. Chemical research in toxicology, 2019, 32(10): 2016-27.
[28] JIANG J, CHEN D Y, LIU Z T, et al. Effect of N-Perfluorooctane on Hypoxia/Reoxygenation Injury in Human Umbilical Vein Endothelial Cells [J]. Acta Cardiologica Sinica, 2016, 32(6): 716-22.
[29] LIAO Y, WANG J, HUANG Q S, et al. Evaluation of cellular response to perfluorooctane sulfonate in human umbilical vein endothelial cells [J]. Toxicology in vitro : an international journal published in association with BIBRA, 2012, 26(3): 421-8.
[30] QIAN Y, DUCATMAN A, WARD R, et al. Perfluorooctane sulfonate (PFOS) induces reactive oxygen species (ROS) production in human microvascular endothelial cells: role in endothelial permeability [J]. Journal of toxicology and environmental health Part A, 2010, 73(12): 819-36.
[31] MARINELLO W P, MOHSENI Z S, CUNNINGHAM S J, et al. Perfluorobutane sulfonate exposure disrupted human placental cytotrophoblast cell proliferation and invasion involving in dysregulating preeclampsia related genes [J]. FASEB journal : official publication of the Federation of American Societies for Experimental Biology, 2020, 34(11): 14182-99.
[32] DANGUDUBIYYAM S V, MISHRA J S, ZHAO H, et al. Perfluorooctane sulfonic acid (PFOS) exposure during pregnancy increases blood pressure and impairs vascular relaxation mechanisms in the adult offspring [J]. Reproductive toxicology (Elmsford, NY), 2020, 98: 165-73.
[33] DU Y, CAI Z, ZHANG H, et al. Nitric oxide mediates disruption of human placental trophoblast invasion induced by perfluorobutane sulfonate [J]. Environmental pollution (Barking, Essex : 1987), 2021, 283: 117137.
[34] DANGUDUBIYYAM S V, MISHRA J S, SONG R, et al. Maternal perfluorooctane sulfonic acid exposure during rat pregnancy causes hypersensitivity to angiotensin II and attenuation of endothelium-dependent vasodilation in the uterine arteries † [J]. Biology of reproduction, 2022, 107(4): 1072-83.
[35] YANG H, LAI H, HUANG J, et al. Polystyrene microplastics decrease F-53B bioaccumulation but induce inflammatory stress in larval zebrafish [J]. Chemosphere, 2020, 255: 127040.
[36] HAN R, HU M, ZHONG Q, et al. Perfluorooctane sulphonate induces oxidative hepatic damage via mitochondria-dependent and NF-κB/TNF-α-mediated pathway [J]. Chemosphere, 2018, 191: 1056-64.
[37] WANG C, NIE X, ZHANG Y, et al. Reactive oxygen species mediate nitric oxide production through ERK/JNK MAPK signaling in HAPI microglia after PFOS exposure [J]. Toxicol Appl Pharmacol, 2015, 288(2): 143-51.
[38] JIAO X, LIU N, XU Y, et al. Perfluorononanoic acid impedes mouse oocyte maturation by inducing mitochondrial dysfunction and oxidative stress [J]. Reproductive toxicology (Elmsford, NY), 2021, 104: 58-67.
[39] WANG D, TAN Z, YANG J, et al. Perfluorooctane sulfonate promotes atherosclerosis by modulating M1 polarization of macrophages through the NF-κB pathway [J]. Ecotoxicology and environmental safety, 2023, 249: 114384.
[40] LIN C Y, CHEN P C, LO S C, et al. The association of carotid intima-media thickness with serum Level of perfluorinated chemicals and endothelium-platelet microparticles in adolescents and young adults [J]. Environ Int, 2016, 94: 292-9.
[41] ZHU T R, CAO J, HONG J W, et al. [Effects of PFOS on inflammatory factors in human placental trophoblast cells] [J]. Zhonghua lao dong wei sheng zhi ye bing za zhi = Zhonghua laodong weisheng zhiyebing zazhi = Chinese journal of industrial hygiene and occupational diseases, 2020, 38(7): 481-4.
[42] YU Y, WANG C, ZHANG X, et al. Perfluorooctane sulfonate disrupts the blood brain barrier through the crosstalk between endothelial cells and astrocytes in mice [J]. Environmental pollution (Barking, Essex : 1987), 2020, 256: 113429.
[43] SZILAGYI J T, FREEDMAN A N, KEPPER S L, et al. Per- and Polyfluoroalkyl Substances Differentially Inhibit Placental Trophoblast Migration and Invasion In Vitro [J]. Toxicological Sciences, 2020, 175(2): 210-9.
[44] TIEN P T, LIN H J, TSAI Y Y, et al. Perfluorooctanoic acid in indoor particulate matter triggers oxidative stress and inflammation in corneal and retinal cells [J]. Scientific reports, 2020, 10(1): 15702.
[45] MIDIC U, GOHEEN B, VINCENT K A, et al. Changes in gene expression following long-term in vitro exposure of Macaca mulatta trophoblast stem cells to biologically relevant levels of endocrine disruptors [J]. Reproductive toxicology (Elmsford, NY), 2018, 77: 154-65.
[46] OJO A F, PENG C, NG J C. Genotoxicity assessment of per- and polyfluoroalkyl substances mixtures in human liver cells (HepG2) [J]. Toxicology, 2022, 482: 153359.
[47] HAUFE D, DAHMEN K G, TIEBEL O, et al. Effect of perfluorohexane on the expression of cellular adhesion molecules and surfactant protein A in human mesothelial cells in vitro [J]. Artificial cells, blood substitutes, and immobilization biotechnology, 2011, 39(4): 239-46.
[48] SIRANGELO I, IANNUZZI C, VILASI S, et al. W7FW14F apomyoglobin amyloid aggregates-mediated apoptosis is due to oxidative stress and AKT inactivation caused by Ras and Rac [J]. Journal of cellular physiology, 2009, 221(2): 412-23.
[49] HYöTYLäINEN T, BODIN J, DUBERG D, et al. Lipidomic Analyses Reveal Modulation of Lipid Metabolism by the PFAS Perfluoroundecanoic Acid (PFUnDA) in Non-Obese Diabetic Mice [J]. Frontiers in genetics, 2021, 12: 721507.
[50] LIU H, SUN W, ZHOU Y, et al. iTRAQ-based quantitative proteomics analysis of Sprague-Dawley rats liver reveals perfluorooctanoic acid-induced lipid metabolism and urea cycle dysfunction [J]. Toxicology letters, 2022, 357: 20-32.